C2c-C3b:S1a-*:C1b+N2b-C1b+N3a; N2b-N3a:O2a-*:C2c-C3b
KEGG reaction class RC03628 (atom-type changes at the reaction centre, the different atoms and the matched atoms)

Substrate-product pairs
- 3-Indoleacetonitrile / Indolyl-N-(sulfonatooxy)methanimidothioate
- Phenylacetonitrile / Phenyl-N-(sulfonatooxy)methanimidothioate
- N-(Sulfonatooxy)prop-2-enimidothioate / 3-Butenylnitrile

Reactions
- Indolyl-N-(sulfonatooxy)methanimidothioate <=> 3-Indoleacetonitrile + Sulfate + Sulfur (R13794)
- Phenyl-N-(sulfonatooxy)methanimidothioate <=> Phenylacetonitrile + Sulfate + Sulfur (R13795)
- N-(Sulfonatooxy)prop-2-enimidothioate <=> 3-Butenylnitrile + Sulfate + Sulfur (R13796)

Pathways
- Glucosinolate metabolism (rn00966)
- Biosynthesis of secondary metabolites (rn01110)

Orthologs
- thiohydroximate-O-sulfate sulfate/sulfur-lyase (nitrile-forming) [EC:4.8.1.5] (K26380)
